MNXR113993: 4-hydroxyphenylacetaldehyde-oxime,NADPH:oxygen oxidoreductase (adding cysteine)

Reaction: H(+) + (E)-4-hydroxyphenylacetaldehyde oxime + O2 + L-cysteine + NADPH = NADP(+) + S-(Hydroxyphenylacetothiohydroximoyl)-L-cysteine + 2 H2O
Mass and charge balanced.
EC numbers: 1.14.14.45 (aromatic aldoxime N-monooxygenase)

The same reaction in each source database:
- KEGG R10672 (4-hydroxyphenylacetaldehyde-oxime,NADPH:oxygen oxidoreductase (adding cysteine)): (E)-4-Hydroxyphenylacetaldehyde oxime + L-Cysteine + NADPH + Oxygen + H+ <=> S-(Hydroxyphenylacetothiohydroximoyl)-L-cysteine + NADP+ + 2 H2O
- ModelSEED rxn40415 (4-hydroxyphenylacetaldehyde-oxime,NADPH:oxygen oxidoreductase (adding cysteine)): NADPH + O2 + H+ + L-Cysteine + (E)-4-Hydroxyphenylacetaldehyde-oxime = 2 H2O + NADP + S-(Hydroxyphenylacetothiohydroximoyl)-L-cysteine
